Lipidomic and transcriptional analysis of the linoleoyl-omega-hydroxyceramide biosynthetic pathway in human psoriatic lesions
Lipidomic and transcriptional analysis of the linoleoyl-omega-hydroxyceramide biosynthetic pathway in human psoriatic lesions. Victoria J. Tyrrell, et al. J Lipid Res. 2021;62:100094. PMC8326207, SF2

Pathway diagram showing the formation and oxidation of long-chain EOS species in human skin. The same enzymes will be responsible for metabolizing EOH and EOP isomers. Gene names in red are all significantly elevated in human psoriatic lesions. EOH, hydroxysphingosine; EOP, phytosphingosine; EOS, esterified omega-hydroxy sphingosine.

Automatic matches of the figure's words to Homo sapiens gene names (unchecked): WAS, CERS3, EOS, ABCA12, CYP4F22, PNPLA1, TG, EPHX3, SDR9C7
